Lipopolysaccharides (part 39 of 46)
Homo sapiens, Comparative Toxicogenomics Database, MeSH D008070

- S-(1,2-dichlorovinyl)cysteine inhibits the reaction [Lipopolysaccharides results in increased secretion of TNF protein] (PMID 35811015)
- Saquinavir inhibits the reaction [Lipopolysaccharides results in increased secretion of TNF protein] (PMID 15388451)
- SB 203580 inhibits the reaction [Lipopolysaccharides results in increased expression of TNF protein] (PMID 28629242)
- SB 203580 inhibits the reaction [Lipopolysaccharides results in increased secretion of TNF protein] (PMID 17698565)
- scalaradial inhibits the reaction [Lipopolysaccharides results in increased expression of TNF protein] (PMID 7575673)
- semaglutide inhibits the reaction [Lipopolysaccharides results in increased secretion of TNF protein] (PMID 36075570)
- [Silicon Dioxide co-treated with Lipopolysaccharides] results in increased expression of TNF mRNA (PMID 30414920)
- Silver promotes the reaction [Lipopolysaccharides results in increased expression of TNF mRNA] (PMID 26968431)
- Silymarin inhibits the reaction [Lipopolysaccharides results in increased expression of TNF mRNA] (PMID 24707119)
- Simvastatin inhibits the reaction [Lipopolysaccharides results in increased expression of TNF protein] (PMID 16443229)
- Simvastatin promotes the reaction [Lipopolysaccharides results in increased secretion of TNF protein] (PMID 16387846)
- Sodium Benzoate inhibits the reaction [Lipopolysaccharides results in increased expression of TNF mRNA] (PMID 36849798)
- sodium bisulfide inhibits the reaction [Lipopolysaccharides results in increased expression of TNF protein] (PMID 29128401)
- Sodium Salicylate inhibits the reaction [Lipopolysaccharides results in increased expression of and results in increased secretion of TNF protein] (PMID 10328874)
- Sodium Salicylate inhibits the reaction [Lipopolysaccharides results in increased expression of TNF mRNA] (PMID 10328874)
- solithromycin inhibits the reaction [Lipopolysaccharides results in increased secretion of TNF protein] (PMID 23359665)
- Spironolactone inhibits the reaction [Lipopolysaccharides results in increased expression of TNF protein] (PMID 16528473)
- Spironolactone inhibits the reaction [[Tetradecanoylphorbol Acetate co-treated with Lipopolysaccharides] results in increased expression of TNF protein] (PMID 17051331)
- Streptomycin inhibits the reaction [Lipopolysaccharides results in increased expression of TNF protein] (PMID 17699551)
- Sulfasalazine inhibits the reaction [Lipopolysaccharides results in increased expression of TNF mRNA] (PMID 20884048)
- Sulfasalazine inhibits the reaction [Lipopolysaccharides results in increased secretion of TNF protein] (PMID 12135912)
- Sulfasalazine inhibits the reaction [[Tetradecanoylphorbol Acetate co-treated with Lipopolysaccharides] results in increased expression of TNF protein] (PMID 17051331)
- Sulindac inhibits the reaction [Lipopolysaccharides results in increased expression of TNF protein] (PMID 10328874)
- surfactin peptide results in decreased susceptibility to [Lipopolysaccharides results in increased secretion of TNF protein] (PMID 20833156)
- T 0070907 inhibits the reaction [candesartan inhibits the reaction [Lipopolysaccharides results in increased expression of TNF mRNA]] (PMID 22124178)
- T 0070907 inhibits the reaction [Losartan inhibits the reaction [Lipopolysaccharides results in increased expression of TNF mRNA]] (PMID 22124178)
- T 0070907 inhibits the reaction [Telmisartan inhibits the reaction [Lipopolysaccharides results in increased expression of TNF mRNA]] (PMID 22124178)
- T 0070907 inhibits the reaction [Telmisartan inhibits the reaction [Lipopolysaccharides results in increased secretion of TNF protein]] (PMID 22124178)
- T 0070907 inhibits the reaction [Troglitazone inhibits the reaction [Lipopolysaccharides results in increased expression of TNF mRNA]] (PMID 22124178)
- T 0070907 inhibits the reaction [Troglitazone inhibits the reaction [Lipopolysaccharides results in increased secretion of TNF protein]] (PMID 22124178)
- Tacrolimus inhibits the reaction [Lipopolysaccharides results in increased expression of TNF protein] (PMID 11169223)
- tanshinone analog inhibits the reaction [Lipopolysaccharides results in increased expression of TNF protein] (PMID 29906494)
- Telmisartan inhibits the reaction [Lipopolysaccharides results in increased expression of TNF mRNA] (PMID 22124178)
- Telmisartan inhibits the reaction [Lipopolysaccharides results in increased secretion of TNF protein] (PMID 22124178)
- [Tetradecanoylphorbol Acetate co-treated with Calcimycin] inhibits the reaction [semaglutide inhibits the reaction [Lipopolysaccharides results in increased secretion of TNF protein]] (PMID 36075570)
- Thalidomide analog inhibits the reaction [Lipopolysaccharides results in increased expression of TNF protein] (PMID 12411981)
- Thalidomide inhibits the reaction [Lipopolysaccharides results in increased expression of TNF mRNA] (PMID 9068814)
- Thalidomide inhibits the reaction [Lipopolysaccharides results in increased expression of TNF protein] (PMID 12411981, 9068814)
- Thalidomide inhibits the reaction [Lipopolysaccharides results in increased secretion of TNF protein] (PMID 9068814)
- Theophylline inhibits the reaction [Lipopolysaccharides results in increased expression of TNF mRNA] (PMID 20388727, 8162974)
- Theophylline inhibits the reaction [Lipopolysaccharides results in increased secretion of TNF protein] (PMID 8162974)
- Thimerosal inhibits the reaction [Lipopolysaccharides results in increased secretion of TNF protein] (PMID 17079650)
- Tin Fluorides inhibits the reaction [Lipopolysaccharides results in increased expression of and results in increased secretion of TNF protein] (PMID 28390203)
- tin protoporphyrin IX inhibits the reaction [Plant Extracts inhibits the reaction [Lipopolysaccharides results in increased expression of TNF protein]] (PMID 21840424)
- Titanium promotes the reaction [Lipopolysaccharides results in increased secretion of TNF protein] (PMID 8968517)
- TNFAIP3 protein inhibits the reaction [Lipopolysaccharides results in increased secretion of TNF protein] (PMID 34416243)
- TNF gene polymorphism affects the susceptibility to Lipopolysaccharides (PMID 20005085)
- Tobacco Smoke Pollution promotes the reaction [Lipopolysaccharides results in increased secretion of TNF protein] (PMID 29673796)
- Tolterodine Tartrate inhibits the reaction [Lipopolysaccharides results in increased secretion of TNF protein] (PMID 37702107)
- Tosylphenylalanyl Chloromethyl Ketone inhibits the reaction [Lipopolysaccharides results in increased expression of TNF mRNA] (PMID 10640779)
- Tosylphenylalanyl Chloromethyl Ketone inhibits the reaction [Lipopolysaccharides results in increased expression of TNF protein] (PMID 10640779)
- Tretinoin promotes the reaction [Lipopolysaccharides results in increased expression of TNF mRNA] (PMID 17253143)
- Tretinoin promotes the reaction [Lipopolysaccharides results in increased expression of TNF protein] (PMID 17253143)
- Triamcinolone Acetonide inhibits the reaction [Lipopolysaccharides results in increased expression of TNF protein] (PMID 15337628)
- tributyltin affects the reaction [Lipopolysaccharides results in increased secretion of TNF protein] (PMID 17092623)
- tricyclodecane-9-yl-xanthogenate inhibits the reaction [Lipopolysaccharides results in increased expression of TNF mRNA] (PMID 10640779)
- tricyclodecane-9-yl-xanthogenate inhibits the reaction [Lipopolysaccharides results in increased expression of TNF protein] (PMID 10640779)
- triptolide inhibits the reaction [Lipopolysaccharides results in increased secretion of TNF protein] (PMID 17678712)
- Troglitazone inhibits the reaction [Lipopolysaccharides results in increased secretion of TNF protein] (PMID 22124178)
- Tropisetron inhibits the reaction [Lipopolysaccharides results in increased secretion of TNF protein] (PMID 24374478)
- [usnic acid co-treated with Lipopolysaccharides] results in decreased expression of TNF mRNA (PMID 22777745)
- USP18 protein inhibits the reaction [Lipopolysaccharides results in increased secretion of TNF protein] (PMID 33930521)
- Verapamil affects the reaction [Lipopolysaccharides results in increased secretion of TNF protein] (PMID 17092623)
- vesnarinone inhibits the reaction [Lipopolysaccharides results in increased expression of TNF protein] (PMID 9004165)
- VX-745 inhibits the reaction [Lipopolysaccharides results in increased expression of TNF protein] (PMID 28629242)
- withaferin A inhibits the reaction [Lipopolysaccharides results in increased secretion of TNF protein] (PMID 37467946)
- ZFP36 mRNA affects the reaction [Nicotine inhibits the reaction [Lipopolysaccharides results in increased secretion of TNF protein]] (PMID 21606497)
- [Zinc co-treated with Lipopolysaccharides] results in increased expression of TNF mRNA (PMID 16434472)
- Zinc deficiency inhibits the reaction [Lipopolysaccharides results in increased secretion of TNF protein] (PMID 22171008)
- Zinc inhibits the reaction [Lipopolysaccharides results in increased expression of and results in increased secretion of TNF protein] (PMID 21035309)
- Zinc inhibits the reaction [Lipopolysaccharides results in increased expression of TNF mRNA] (PMID 15451058, 18674741)
- Zinc promotes the reaction [Lipopolysaccharides results in increased secretion of TNF protein] (PMID 2107032)
- zinc protoporphyrin inhibits the reaction [Cilostazol inhibits the reaction [Lipopolysaccharides results in increased expression of TNF protein]] (PMID 20131233)
- zinc protoporphyrin inhibits the reaction [cobaltiprotoporphyrin inhibits the reaction [Lipopolysaccharides results in increased expression of TNF protein]] (PMID 20131233)
- Zineb inhibits the reaction [Lipopolysaccharides results in increased secretion of TNF protein] (PMID 16112155)
- Ziram inhibits the reaction [Lipopolysaccharides results in increased secretion of TNF protein] (PMID 16112155, 32712770)
- ZNF644 mRNA alternative form promotes the reaction [Lipopolysaccharides results in increased expression of TNF protein] (PMID 36052886)
- Zymosan inhibits the reaction [Lipopolysaccharides results in increased secretion of TNF protein] (PMID 21329777)
- [Acetaminophen co-treated with Lipopolysaccharides] results in increased expression of TNFAIP1 mRNA (PMID 31059760)
- [S-(1,2-dichlorovinyl)cysteine affects the susceptibility to Lipopolysaccharides] which results in increased expression of TNFAIP2 mRNA (PMID 35811015)
- [S-(1,2-dichlorovinyl)cysteine co-treated with Lipopolysaccharides] results in increased expression of TNFAIP2 mRNA (PMID 35811015)
- [Lipopolysaccharides co-treated with TNFSF11 protein] results in increased expression of TNFAIP3 protein (PMID 21127049)
- phenethyl isothiocyanate inhibits the reaction [Lipopolysaccharides results in increased expression of TNFAIP3 mRNA] (PMID 23724058)
- [S-(1,2-dichlorovinyl)cysteine affects the susceptibility to Lipopolysaccharides] which results in increased expression of TNFAIP3 mRNA (PMID 35811015)
- [S-(1,2-dichlorovinyl)cysteine co-treated with Lipopolysaccharides] results in increased expression of TNFAIP3 mRNA (PMID 35811015)
- TNFAIP3 protein promotes the reaction [Lipopolysaccharides results in increased degradation of TRAF6 protein] (PMID 21127049)
- Zinc deficiency inhibits the reaction [Lipopolysaccharides results in increased activity of TNFAIP3 protein] (PMID 15451058)
- Zinc deficiency inhibits the reaction [Lipopolysaccharides results in increased expression of TNFAIP3 mRNA] (PMID 15451058)
- [Acetaminophen co-treated with Lipopolysaccharides] results in increased expression of TNFAIP6 mRNA (PMID 31059760)
- [S-(1,2-dichlorovinyl)cysteine affects the susceptibility to Lipopolysaccharides] which results in increased expression of TNFAIP6 mRNA (PMID 35811015)
- [S-(1,2-dichlorovinyl)cysteine co-treated with Lipopolysaccharides] results in increased expression of TNFAIP6 mRNA (PMID 35811015)
- [S-(1,2-dichlorovinyl)cysteine affects the susceptibility to Lipopolysaccharides] which results in increased expression of TNFAIP8 mRNA (PMID 35811015)
- [S-(1,2-dichlorovinyl)cysteine co-treated with Lipopolysaccharides] results in increased expression of TNFAIP8 mRNA (PMID 35811015)
- [Acetaminophen co-treated with Lipopolysaccharides] affects the expression of TNFAIP8L2 mRNA (PMID 31059760)
- [S-(1,2-dichlorovinyl)cysteine co-treated with Lipopolysaccharides] results in decreased expression of TNFAIP8L3 mRNA (PMID 35811015)
- S-(1,2-dichlorovinyl)cysteine promotes the reaction [Lipopolysaccharides results in decreased expression of TNFAIP8L3 mRNA] (PMID 35811015)
- [S-(1,2-dichlorovinyl)cysteine affects the susceptibility to Lipopolysaccharides] which results in increased expression of TNFRSF10B mRNA (PMID 35811015)
- [S-(1,2-dichlorovinyl)cysteine affects the susceptibility to Lipopolysaccharides] which results in increased expression of TNFRSF11A mRNA (PMID 35811015)
- [S-(1,2-dichlorovinyl)cysteine co-treated with Lipopolysaccharides] results in decreased expression of TNFRSF11A mRNA (PMID 35811015)
- Triclosan inhibits the reaction [Lipopolysaccharides results in increased expression of TNFRSF11B mRNA] (PMID 20507366)
- [S-(1,2-dichlorovinyl)cysteine affects the susceptibility to Lipopolysaccharides] which results in increased expression of TNFRSF18 mRNA (PMID 35811015)
- [S-(1,2-dichlorovinyl)cysteine co-treated with Lipopolysaccharides] results in increased expression of TNFRSF18 mRNA (PMID 35811015)
- [Acetaminophen co-treated with Lipopolysaccharides] results in increased expression of TNFRSF1B mRNA (PMID 31059760)
- 2,5-dimethyl-4-benzoquinone inhibits the reaction [Lipopolysaccharides results in increased expression of TNFRSF25 protein] (PMID 31935363)
- 2-tert-butyl-4-quinone inhibits the reaction [Lipopolysaccharides results in increased expression of TNFRSF25 protein] (PMID 31935363)
- phenylbenzoquinone inhibits the reaction [Lipopolysaccharides results in increased expression of TNFRSF25 protein] (PMID 31935363)
- thymoquinone inhibits the reaction [Lipopolysaccharides results in increased expression of TNFRSF25 protein] (PMID 31935363)
- [S-(1,2-dichlorovinyl)cysteine affects the susceptibility to Lipopolysaccharides] which results in increased expression of TNFRSF9 mRNA (PMID 35811015)
- [S-(1,2-dichlorovinyl)cysteine co-treated with Lipopolysaccharides] results in increased expression of TNFRSF9 mRNA (PMID 35811015)
- S-(1,2-dichlorovinyl)cysteine inhibits the reaction [Lipopolysaccharides results in increased expression of TNFSF10 mRNA] (PMID 35811015)
- [Acetaminophen co-treated with Lipopolysaccharides] results in decreased expression of TNFSF11 mRNA (PMID 31059760)
- [Lipopolysaccharides co-treated with TNFSF11 protein] results in increased degradation of TRAF6 protein (PMID 21127049)
- [S-(1,2-dichlorovinyl)cysteine affects the susceptibility to Lipopolysaccharides] which results in increased expression of TNFSF11 mRNA (PMID 35811015)
- [S-(1,2-dichlorovinyl)cysteine co-treated with Lipopolysaccharides] results in decreased expression of TNFSF11 mRNA (PMID 35811015)
- TNFSF11 protein results in increased susceptibility to Lipopolysaccharides (PMID 27718290)
- [Acetaminophen co-treated with Lipopolysaccharides] results in decreased expression of TNFSF12 mRNA (PMID 31059760)
- [Acetaminophen co-treated with Lipopolysaccharides] results in decreased expression of TNFSF13 mRNA (PMID 31059760)
- [Acetaminophen co-treated with Lipopolysaccharides] affects the expression of TNFSF13B mRNA (PMID 31059760)
- S-(1,2-dichlorovinyl)cysteine inhibits the reaction [Lipopolysaccharides results in increased expression of TNFSF13B mRNA] (PMID 35811015)
- [Acetaminophen co-treated with Lipopolysaccharides] results in increased expression of TNFSF14 mRNA (PMID 31059760)
- [S-(1,2-dichlorovinyl)cysteine co-treated with Lipopolysaccharides] results in decreased expression of TNFSF14 mRNA (PMID 35811015)
- S-(1,2-dichlorovinyl)cysteine inhibits the reaction [Lipopolysaccharides results in increased expression of TNFSF15 mRNA] (PMID 35811015)
- [S-(1,2-dichlorovinyl)cysteine affects the susceptibility to Lipopolysaccharides] which results in increased expression of TNFSF8 mRNA (PMID 35811015)
- [S-(1,2-dichlorovinyl)cysteine co-treated with Lipopolysaccharides] results in increased expression of TNFSF8 mRNA (PMID 35811015)
- [S-(1,2-dichlorovinyl)cysteine affects the susceptibility to Lipopolysaccharides] which results in increased expression of TNFSF9 mRNA (PMID 35811015)
- [S-(1,2-dichlorovinyl)cysteine co-treated with Lipopolysaccharides] results in increased expression of TNFSF9 mRNA (PMID 35811015)
- [S-(1,2-dichlorovinyl)cysteine affects the susceptibility to Lipopolysaccharides] which results in increased expression of TNIP1 mRNA (PMID 35811015)
- [S-(1,2-dichlorovinyl)cysteine co-treated with Lipopolysaccharides] results in increased expression of TNIP1 mRNA (PMID 35811015)
- [S-(1,2-dichlorovinyl)cysteine affects the susceptibility to Lipopolysaccharides] which results in increased expression of TNIP3 mRNA (PMID 35811015)
- [S-(1,2-dichlorovinyl)cysteine co-treated with Lipopolysaccharides] results in increased expression of TNIP3 mRNA (PMID 35811015)
- [S-(1,2-dichlorovinyl)cysteine affects the susceptibility to Lipopolysaccharides] which results in increased expression of TNKS2-DT mRNA (PMID 35811015)
- [Lipopolysaccharides co-treated with Resveratrol] results in decreased expression of TNPO1 mRNA (PMID 26667767)
- [S-(1,2-dichlorovinyl)cysteine co-treated with Lipopolysaccharides] results in increased expression of TNPO1-DT mRNA (PMID 35811015)
- [S-(1,2-dichlorovinyl)cysteine co-treated with Lipopolysaccharides] results in decreased expression of TNS4 mRNA (PMID 35811015)
- [S-(1,2-dichlorovinyl)cysteine affects the susceptibility to Lipopolysaccharides] which results in increased expression of TOB1-AS1 mRNA (PMID 35811015)
- [S-(1,2-dichlorovinyl)cysteine affects the susceptibility to Lipopolysaccharides] which results in increased expression of TOLLIP-DT mRNA (PMID 35811015)
- [Lipopolysaccharides co-treated with Resveratrol] results in decreased expression of TOP1 mRNA (PMID 26667767)
- Plant Extracts affects the reaction [Lipopolysaccharides affects the expression of TOP2A mRNA] (PMID 28070326)
- [S-(1,2-dichlorovinyl)cysteine affects the susceptibility to Lipopolysaccharides] which results in increased expression of TOX2 mRNA (PMID 35811015)
- [S-(1,2-dichlorovinyl)cysteine co-treated with Lipopolysaccharides] results in decreased expression of TOX2 mRNA (PMID 35811015)
- Quercetin inhibits the reaction [Lipopolysaccharides results in increased expression of TP53 protein] (PMID 32329368)
- [S-(1,2-dichlorovinyl)cysteine co-treated with Lipopolysaccharides] results in decreased expression of TP53I11 mRNA (PMID 35811015)
- [S-(1,2-dichlorovinyl)cysteine affects the susceptibility to Lipopolysaccharides] which results in increased expression of TP53INP2 mRNA (PMID 35811015)
- S-(1,2-dichlorovinyl)cysteine inhibits the reaction [Lipopolysaccharides results in increased expression of TP63 mRNA] (PMID 35811015)
- [S-(1,2-dichlorovinyl)cysteine affects the susceptibility to Lipopolysaccharides] which results in increased expression of TP73 mRNA (PMID 35811015)
- [S-(1,2-dichlorovinyl)cysteine co-treated with Lipopolysaccharides] results in decreased expression of TP73 mRNA (PMID 35811015)
- [S-(1,2-dichlorovinyl)cysteine co-treated with Lipopolysaccharides] results in decreased expression of TPM1 mRNA (PMID 35811015)
- [S-(1,2-dichlorovinyl)cysteine co-treated with Lipopolysaccharides] results in decreased expression of TPM2 mRNA (PMID 35811015)
- [S-(1,2-dichlorovinyl)cysteine affects the susceptibility to Lipopolysaccharides] which results in increased expression of TRAC mRNA (PMID 35811015)
- [S-(1,2-dichlorovinyl)cysteine co-treated with Lipopolysaccharides] results in decreased expression of TRAC mRNA (PMID 35811015)
- [S-(1,2-dichlorovinyl)cysteine affects the susceptibility to Lipopolysaccharides] which results in increased expression of TRAF1 mRNA (PMID 35811015)
- [S-(1,2-dichlorovinyl)cysteine co-treated with Lipopolysaccharides] results in increased expression of TRAF1 mRNA (PMID 35811015)
- [Acetaminophen co-treated with Lipopolysaccharides] results in increased expression of TRAF2 mRNA (PMID 31059760)
- [S-(1,2-dichlorovinyl)cysteine affects the susceptibility to Lipopolysaccharides] which results in increased expression of TRAF3IP2 mRNA (PMID 35811015)
- [S-(1,2-dichlorovinyl)cysteine affects the susceptibility to Lipopolysaccharides] which results in increased expression of TRAF3IP3 mRNA (PMID 35811015)
- [Acetaminophen co-treated with Lipopolysaccharides] results in decreased expression of TRAF6 mRNA (PMID 31059760)
- Apigenin inhibits the reaction [Lipopolysaccharides results in increased expression of TRAF6 protein] (PMID 36350155)
- procyanidin B1 inhibits the reaction [Lipopolysaccharides results in increased expression of TRAF6 mRNA] (PMID 26037075)
- [S-(1,2-dichlorovinyl)cysteine affects the susceptibility to Lipopolysaccharides] which results in increased expression of TRAJ1 mRNA (PMID 35811015)
- [S-(1,2-dichlorovinyl)cysteine affects the susceptibility to Lipopolysaccharides] which results in increased expression of TRAJ10 mRNA (PMID 35811015)
- [S-(1,2-dichlorovinyl)cysteine co-treated with Lipopolysaccharides] results in decreased expression of TRAJ10 mRNA (PMID 35811015)
- [S-(1,2-dichlorovinyl)cysteine affects the susceptibility to Lipopolysaccharides] which results in increased expression of TRAJ14 mRNA (PMID 35811015)
- [S-(1,2-dichlorovinyl)cysteine co-treated with Lipopolysaccharides] results in decreased expression of TRAJ14 mRNA (PMID 35811015)
- [S-(1,2-dichlorovinyl)cysteine affects the susceptibility to Lipopolysaccharides] which results in increased expression of TRAJ19 mRNA (PMID 35811015)
- [S-(1,2-dichlorovinyl)cysteine co-treated with Lipopolysaccharides] results in decreased expression of TRAJ19 mRNA (PMID 35811015)
- [S-(1,2-dichlorovinyl)cysteine co-treated with Lipopolysaccharides] results in decreased expression of TRAJ23 mRNA (PMID 35811015)
- [S-(1,2-dichlorovinyl)cysteine affects the susceptibility to Lipopolysaccharides] which results in increased expression of TRAJ6 mRNA (PMID 35811015)
- [S-(1,2-dichlorovinyl)cysteine co-treated with Lipopolysaccharides] results in decreased expression of TRAJ6 mRNA (PMID 35811015)
- [S-(1,2-dichlorovinyl)cysteine co-treated with Lipopolysaccharides] results in decreased expression of TRAM2 mRNA (PMID 35811015)
- [Lipopolysaccharides co-treated with Resveratrol] results in increased expression of TRAPPC6A mRNA (PMID 26667767)
- [S-(1,2-dichlorovinyl)cysteine affects the susceptibility to Lipopolysaccharides] which results in increased expression of TRBV7-3 mRNA (PMID 35811015)
- [S-(1,2-dichlorovinyl)cysteine affects the susceptibility to Lipopolysaccharides] which results in increased expression of TRBV8-2 mRNA (PMID 35811015)
- [S-(1,2-dichlorovinyl)cysteine affects the susceptibility to Lipopolysaccharides] which results in increased expression of TRDC mRNA (PMID 35811015)
- [S-(1,2-dichlorovinyl)cysteine affects the susceptibility to Lipopolysaccharides] which results in increased expression of TRDN mRNA (PMID 35811015)
- [S-(1,2-dichlorovinyl)cysteine co-treated with Lipopolysaccharides] results in decreased expression of TRDN mRNA (PMID 35811015)
- [S-(1,2-dichlorovinyl)cysteine affects the susceptibility to Lipopolysaccharides] which results in increased expression of TREML2 mRNA (PMID 35811015)
- [S-(1,2-dichlorovinyl)cysteine co-treated with Lipopolysaccharides] results in decreased expression of TREML2 mRNA (PMID 35811015)
- [S-(1,2-dichlorovinyl)cysteine affects the susceptibility to Lipopolysaccharides] which results in increased expression of TREML3P mRNA (PMID 35811015)
- [S-(1,2-dichlorovinyl)cysteine co-treated with Lipopolysaccharides] results in increased expression of TREML3P mRNA (PMID 35811015)
- [S-(1,2-dichlorovinyl)cysteine affects the susceptibility to Lipopolysaccharides] which results in increased expression of TREML4 mRNA (PMID 35811015)
- [S-(1,2-dichlorovinyl)cysteine co-treated with Lipopolysaccharides] results in increased expression of TREML4 mRNA (PMID 35811015)
- [S-(1,2-dichlorovinyl)cysteine affects the susceptibility to Lipopolysaccharides] which results in increased expression of TRERF1 mRNA (PMID 35811015)
- [S-(1,2-dichlorovinyl)cysteine co-treated with Lipopolysaccharides] results in decreased expression of TRERF1 mRNA (PMID 35811015)
- [S-(1,2-dichlorovinyl)cysteine affects the susceptibility to Lipopolysaccharides] which results in increased expression of TRG-AS1 mRNA (PMID 35811015)
- [S-(1,2-dichlorovinyl)cysteine affects the susceptibility to Lipopolysaccharides] which results in increased expression of TRGV1 mRNA (PMID 35811015)
- [S-(1,2-dichlorovinyl)cysteine affects the susceptibility to Lipopolysaccharides] which results in increased expression of TRGV2 mRNA (PMID 35811015)
- [S-(1,2-dichlorovinyl)cysteine co-treated with Lipopolysaccharides] results in increased expression of TRGV2 mRNA (PMID 35811015)
- S-(1,2-dichlorovinyl)cysteine inhibits the reaction [Lipopolysaccharides results in decreased expression of TRGV6 mRNA] (PMID 35811015)
- [S-(1,2-dichlorovinyl)cysteine affects the susceptibility to Lipopolysaccharides] which results in increased expression of TRGV9 mRNA (PMID 35811015)
- [S-(1,2-dichlorovinyl)cysteine co-treated with Lipopolysaccharides] results in decreased expression of TRIB2 mRNA (PMID 35811015)
- [S-(1,2-dichlorovinyl)cysteine affects the susceptibility to Lipopolysaccharides] which results in increased expression of TRIM14 mRNA (PMID 35811015)
- [S-(1,2-dichlorovinyl)cysteine affects the susceptibility to Lipopolysaccharides] which results in increased expression of TRIM16L mRNA (PMID 35811015)
- [S-(1,2-dichlorovinyl)cysteine co-treated with Lipopolysaccharides] results in increased expression of TRIM16L mRNA (PMID 35811015)
- [S-(1,2-dichlorovinyl)cysteine affects the susceptibility to Lipopolysaccharides] which results in increased expression of TRIM2 mRNA (PMID 35811015)
- Plant Extracts affects the reaction [Lipopolysaccharides affects the expression of TRIM22 mRNA] (PMID 28070326)
- S-(1,2-dichlorovinyl)cysteine inhibits the reaction [Lipopolysaccharides results in increased expression of TRIM22 mRNA] (PMID 35811015)
- [S-(1,2-dichlorovinyl)cysteine affects the susceptibility to Lipopolysaccharides] which results in increased expression of TRIM25 mRNA (PMID 35811015)
- [S-(1,2-dichlorovinyl)cysteine affects the susceptibility to Lipopolysaccharides] which results in increased expression of TRIM31 mRNA (PMID 35811015)
- [S-(1,2-dichlorovinyl)cysteine affects the susceptibility to Lipopolysaccharides] which results in increased expression of TRIM36 mRNA (PMID 35811015)
- [S-(1,2-dichlorovinyl)cysteine co-treated with Lipopolysaccharides] results in increased expression of TRIM36 mRNA (PMID 35811015)
- [S-(1,2-dichlorovinyl)cysteine affects the susceptibility to Lipopolysaccharides] which results in increased expression of TRIM5 mRNA (PMID 35811015)
- S-(1,2-dichlorovinyl)cysteine inhibits the reaction [Lipopolysaccharides results in decreased expression of TRIM50 mRNA] (PMID 35811015)
- [S-(1,2-dichlorovinyl)cysteine affects the susceptibility to Lipopolysaccharides] which results in increased expression of TRIM58 mRNA (PMID 35811015)
- [S-(1,2-dichlorovinyl)cysteine co-treated with Lipopolysaccharides] results in decreased expression of TRIM58 mRNA (PMID 35811015)
- [S-(1,2-dichlorovinyl)cysteine affects the susceptibility to Lipopolysaccharides] which results in increased expression of TRIM69 mRNA (PMID 35811015)
- [S-(1,2-dichlorovinyl)cysteine affects the susceptibility to Lipopolysaccharides] which results in increased expression of TRIM72 mRNA (PMID 35811015)
- [S-(1,2-dichlorovinyl)cysteine affects the susceptibility to Lipopolysaccharides] which results in increased expression of TRIP10 mRNA (PMID 35811015)
- [S-(1,2-dichlorovinyl)cysteine affects the susceptibility to Lipopolysaccharides] which results in increased expression of TRMT61A mRNA (PMID 35811015)
- [S-(1,2-dichlorovinyl)cysteine co-treated with Lipopolysaccharides] results in decreased expression of TRNP1 mRNA (PMID 35811015)
- [S-(1,2-dichlorovinyl)cysteine affects the susceptibility to Lipopolysaccharides] which results in increased expression of TRPA1 mRNA (PMID 35811015)
- [S-(1,2-dichlorovinyl)cysteine co-treated with Lipopolysaccharides] results in increased expression of TRPA1 mRNA (PMID 35811015)
- S-(1,2-dichlorovinyl)cysteine inhibits the reaction [Lipopolysaccharides results in decreased expression of TRPC5OS mRNA] (PMID 35811015)
- [S-(1,2-dichlorovinyl)cysteine co-treated with Lipopolysaccharides] results in decreased expression of TRPC7-AS1 mRNA (PMID 35811015)
- [S-(1,2-dichlorovinyl)cysteine affects the susceptibility to Lipopolysaccharides] which results in increased expression of TRPM1 mRNA (PMID 35811015)
- [S-(1,2-dichlorovinyl)cysteine co-treated with Lipopolysaccharides] results in decreased expression of TRPV1 mRNA (PMID 35811015)
- [S-(1,2-dichlorovinyl)cysteine co-treated with Lipopolysaccharides] results in increased expression of TSACC mRNA (PMID 35811015)
- kaempferol inhibits the reaction [Lipopolysaccharides results in increased secretion of TSLP protein] (PMID 28711657)
- [S-(1,2-dichlorovinyl)cysteine co-treated with Lipopolysaccharides] results in increased expression of TSLP mRNA (PMID 35811015)
- S-(1,2-dichlorovinyl)cysteine inhibits the reaction [Lipopolysaccharides results in increased expression of TSLP mRNA] (PMID 35811015)
